Nitrate reduction (denitrification) in Rhizobium sullae (Rhizobium hedysari)

Class: Nitrogen metabolism

Sub-pathway: dinitrogen from nitrate
Step 2 of 4: Copper-containing nitrite reductase, gene nirK, UniProt Q60214, EC 1.7.2.1
  nitric oxide + Fe(III)-[cytochrome c] + H2O = Fe(II)-[cytochrome c] + nitrite + 2 H(+) [RHEA:15233]
  Cofactors: Cu(2+), Cu(+), FAD
  Location: Periplasm
